Pathway figure: Where the Aryl Hydrocarbon Receptor Meets the microRNAs: Literature Review of the Last 10 Years
Paper: Where the Aryl Hydrocarbon Receptor Meets the microRNAs: Literature Review of the Last 10 Years. Geonildo Rodrigo Disner, et al. Front Mol Biosci. 2021;8:725044. PMC8566438, F1
Text mining of the figure suggests these Homo sapiens genes: AIP, AHR, SRC, ARNT, AHRR
Text mining of the figure suggests these Mus musculus genes: Aip, Ahr, Src, Arnt, Ahrr, Dre

Caption: (A) AhR signaling pathway. The inactive form of AhR is localized in the cytosol complexed with chaperones: HSP90, AIP, p23, and SRC. Endogenous or exogenous AhR ligands enter the cell and induce conformational changes in AhR complex, resulting in AIP release and protein complex translocation to the nucleus in a transportin and importin-β-dependent manner. In the nucleus, AhR interacts with ARNT, and the heterodimer is responsible for the transcription of genes containing dioxin response elements (DRE), such as pri-microRNAs; whereas AhRR acts as a negative regulatory mechanism. After transcriptional regulation, the AhR-ARNT complex is withdrawn from DNA, and AhR is degraded in the cytosol by the proteasome. (B) In detail, crystal structure of the AhR-ARNT heterodimer in complex with the DRE (RCSB PDB—5V0L: x-ray diffraction method; resolution 4.00 Å; r-value free 0.323; r-value work 0.285; r-value observed 0.287; deposited by ). Notes: AhR, aryl hydrocarbon receptor; HSP90, heat shock protein 90; AIP, AhR-interacting protein; p23, cochaperone protein; SRC, tyrosine kinase protein; ARNT, aryl hydrocarbon receptor nuclear translocator; AhRR, AhR repressor; pri-miRNA, primary microRNA.
